Zhu2007_TF_modulated_by_Calcium (BioModels BIOMD0000000166)

Organism: cellular organisms
Publication: PMID 17560007
Annotated as: GO:0019722

This a model from the article:
A theoretical study on activation of transcription factor modulated by intracellular Ca2+ oscillations.
Zhu CL, Zheng Y, Jia Y Biophys. Chem.[2007 Aug:129(1):49-55 17560007,
Abstract:
This work presents both deterministic and stochastic models of genetic expression modulated by intracellular calcium (Ca2+) oscillations, based on macroscopic differential equations and chemical Langevin equations, respectively. In deterministic case, the oscillations of intracellular Ca2+ decrease the effective Ca2+ threshold for the activation of transcriptional activator (TF-A). The average activation of TF-A increases with the increase of the average amplitude of intracellular Ca2+ oscillations, but decreases with the increase of the period of intracellular Ca2+ oscillations, which are qualitatively consistent with the experimental results on the gene expression in lymphocytes. In stochastic case, it is found that a large internal fluctuation of the biochemical reaction can enhance gene expression efficiency specifically at a low level of external stimulations or at a small rate of TF-A dimer phosphorylation activated by Ca2+, which reduces the threshold of the average intracellular Ca2+ concentration for gene expression.

Compartments: cytoplasm (size 1) GO:0005829; store (size 1)

Species
- TF_A [cytoplasm]: symbol X; initial 15
- Calcium in store [store]: symbol Y; initial 0; CHEBI:22984; KEGG C00076
- Calcium in cytoplasm [cytoplasm]: symbol Z; initial 0.25; CHEBI:22984; KEGG C00076

Reactions
1. TF Synthesis: (nothing) => TF_A [cytoplasm]
   rate = kf * X^2 / (X^2 + Kd)
   GO:0006412
2. TF degradation: TF_A [cytoplasm] => (nothing)
   rate = kd * X
   with kd = 1
   GO:0030163
3. TF_synthesis_basal: (nothing) => TF_A [cytoplasm]
   rate = Rbas
   with Rbas = 0.1
   GO:0006412
4. Calcium_Influx: (nothing) => Calcium in cytoplasm [cytoplasm]
   rate = v0
   with v0 = 1
   GO:0007204
5. Calcium Influx by stimulation: (nothing) => Calcium in cytoplasm [cytoplasm]
   rate = v1 * beta
   with v1 = 5.7, beta = 0.3
   GO:0007204
6. Calcium Influx: Calcium in cytoplasm [cytoplasm] <=> Calcium in store [store]
   rate = Vm2 * Z^n / (K2^n + Z^n)
   with Vm2 = 30, K2 = 0.5, n = 2
   GO:0051481
7. Calcium influx to cytoplasm: Calcium in store [store] <=> Calcium in cytoplasm [cytoplasm]
   rate = Vm3 * Y^m / (Kr^m + Y^m) * Z^p / (K_A^p + Z^p)
   with Vm3 = 325, Kr = 1.7, K_A = 0.46, m = 2, p = 4
   GO:0007204, GO:0051209
8. Calcium Leakage: Calcium in store [store] <=> Calcium in cytoplasm [cytoplasm]
   rate = k1 * Y
   with k1 = 0.7
   GO:0051209, GO:0007204
9. Leakage from cytoplasm: Calcium in cytoplasm [cytoplasm] => (nothing)
   rate = k * Z
   with k = 10
   GO:0051481

Rules and equations
- kf = kf0 * (1 + gamma * Z^4 / (Ka^4 + Z^4))
- Kd = Kd0 / (1 + Z^4 / Kb^4)

Parameters
kf0 = 6; gamma = 9; Ka = 0.5; Kb = 0.5; Kd0 = 10